ataxin-7-like protein 3B
KEGG ortholog K28701
Symbol: ATXN7L3B

Genes in model organisms:
  Homo sapiens (human): ATXN7L3B
